# Digoxin reductase (gene CGR2, UniProt C8WLM1, HMDBP12712); also called Cardenolide reductase, Cardiac glycoside reductase operon protein 2

Organism: Eggerthella lenta DSM 2243
EC: 1.3.2.-
Specific function: Involved in the inactivation of the cardiac medication and plant natural product digoxin, thus decreasing drug efficacy and toxicity. Catalyzes the reduction of the alpha,beta-unsaturated butyrolactone ring of digoxin to the inactive metabolite dihydrodigoxin. Likely uses the cytochrome Cgr1 as the physiological electron donor, encoded by the adjacent gene in the locus. Only reduces digoxin and other cardenolide toxins, such as digitoxin, digoxigenin, ouabain and ouabagenin. Therefore is a specialized enzyme present in some gut bacteria E.lenta that protects their human host against ingested plant toxins.
Domains: FAD_binding_2 (PF00890)

## Associated metabolites
Cardenolide; Dihydrodigitoxin; Dihydroouabain

## Gene Ontology
Biological process: response to toxin
Cellular component: plasma membrane
Molecular function: metal ion binding; 4 iron, 4 sulfur cluster binding; oxidoreductase activity

## References
PMID 21304654, PMID 23869020, PMID 29761785